EC 2.1.1.275: gibberellin A9 O-methyltransferase

Reaction catalysed:
- gibberellin A9 + S-adenosyl-L-methionine = O-methyl gibberellin A9 + S-adenosyl-L-homocysteine
Comments:
- The enzyme also methylates gibberellins A20 (95%), A3 (80%), A4 (69%) and A34 (46%) with significant activity.
Class: Transferases (EC 2.-.-.-) > Transferring one-carbon groups (EC 2.1.-.-) > Methyltransferases (EC 2.1.1.-)
Rhea reactions: gibberellin A4 + S-adenosyl-L-methionine = O-methyl gibberellin A4 + S-adenosyl-L-homocysteine (RHEA:36107); gibberellin A3 + S-adenosyl-L-methionine = O-methyl gibberellin A3 + S-adenosyl-L-homocysteine (RHEA:36115); gibberellin A9 + S-adenosyl-L-methionine = O-methyl gibberellin A9 + S-adenosyl-L-homocysteine (RHEA:36119); gibberellin A20 + S-adenosyl-L-methionine = gibberellin A20 methyl ester + S-adenosyl-L-homocysteine (RHEA:36123); gibberellin A34 + S-adenosyl-L-methionine = O-methyl gibberellin A34 + S-adenosyl-L-homocysteine (RHEA:36127)
Cofactors recorded on its proteins: Mg(2+) (1)

Swiss-Prot proteins (1 in 1 organisms):
- Arabidopsis thaliana (Mouse-ear cress): GAMT1 (F4JUY5)
